Fighting a virus with a virus: a dynamic model for HIV-1 therapy (CellML model, repository ModelEngineering/ExplorerSB)

Publication: PMID 12941536

This model has been built with the differential expressions in Revilla and Garcia-Ramos' 2003 paper for a dynamic model for HIV-1 therapy. This file is known to run in OpenCell to reproduce all panels in figure 2. The units have been checked and they are consistent. The initial conditions [x, y, z, v, w] can be altered to replicate the different panels [single infected system (a): x=200, y=0, z=0, v=10^-6, w=0], [system with double infection (b): x=3, y=6, z=0, v=149, w=1], [alternate system with double infection (c): same as b, but alpha=0.016], and current parameterization is set to replicate figure2b. Note that in the paper, the figure diagrams are scaled logarithmically. Note that the model also runs in COR, but due to the unit of time being days, the timescale is a problem for the CellML model simulation to recreate the published model results.
ABSTRACT: A mathematical model examined a potential therapy for controlling viral infections using genetically modified viruses. The control of the infection is an indirect effect of the selective elimination by an engineered virus of infected cells that are the source of the pathogens. Therefore, this engineered virus could greatly compensate for a dysfunctional immune system compromised by AIDS. In vitro studies using engineered viruses have been shown to decrease the HIV-1 load about 1000-fold. However, the efficacy of this potential treatment for reducing the viral load in AIDS patients is unknown. The present model studied the interactions among the HIV-1 virus, its main host cell (activated CD4+ T cells), and a therapeutic engineered virus in an in vivo context; and it examined the conditions for controlling the pathogen. This model predicted a significant drop in the HIV-1 load, but the treatment does not eradicate HIV. A basic estimation using a currently engineered virus indicated an HIV-1 load reduction of 92% and a recovery of host cells to 17% of their normal level. Greater success (98% HIV reduction, 44% host cells recovery) is expected as more competent engineered viruses are designed. These results suggest that therapy using viruses could be an alternative to extend the survival of AIDS patients.
The original paper reference is cited below:
Fighting a virus with a virus: a dynamic model for HIV-1 therapy, Tomas Revilla and Gisela Garcia-Ramos, 2003, Mathematical Biosciences, 185, 191-203. PubMed ID: 12941536

Component x
  values: x = 3 cell, lamda = 2 cell per mm3 day, d = 0.01 first order rate constant
  d(x)/dtime = 1 * lamda - (d * x + 1 * beta * x * v)
Component y
  values: y = 6 cell, a = 0.33 first order rate constant
  d(y)/dtime = 1 * beta * x * v - (a * y + 1 * alpha * w * y)
Component z
  values: z = 0 cell, b = 2 first order rate constant
  d(z)/dtime = 1 * alpha * w * y - b * z
Component v
  values: v = 149 vir, k = 50 vir per cell day, u = 2 first order rate constant
  d(v)/dtime = k * y - u * v
Component w
  values: w = 1 vir, c = 2000 vir per cell day, q = 2 first order rate constant
  d(w)/dtime = c * z - q * w
Component model_parameters
  values: alpha = 0.004 mm3 per vir day, beta = 0.004 mm3 per vir day